A KEGG ortholog group

## Functional classification
- KEGG Orthology (KO) > Brite Hierarchies > Protein families: genetic information processing > Transcription factors
- KEGG Orthology (KO) > Brite Hierarchies > Protein families: genetic information processing > Chromosome and associated proteins
- Transcription factors > Eukaryotic type > Other transcription factors > HMGI(Y)
- Chromosome and associated proteins > Eukaryotic type > Nucleosome assembly factors > HMG (high mobility group) proteins

Name of this ortholog: high mobility group AT-hook protein 1
KEGG ortholog K09282
Symbol: HMGA1

## Genes in model organisms
- Homo sapiens (human): HMGA1
- Mus musculus (house mouse): Hmga1b, Hmga1
- Rattus norvegicus (rat): Hmga1, Hmga1l1
- Danio rerio (zebrafish): hmga1a, hmga1b

## References
- Semple RK. From bending DNA to diabetes: the curious case of HMGA1. J Biol 8:64 (2009) doi:10.1186/jbiol164
